Organism: Homo sapiens
Source: CORUM
Cell line: 293T cells
Purification: pull down
Reference: PMID 16055720

Subunits (4):
- CPSF6 (cleavage and polyadenylation specific factor 6): Cleavage and polyadenylation specificity factor subunit 6
- ITCH (itchy E3 ubiquitin protein ligase): E3 ubiquitin-protein ligase Itchy homolog
- NUDT21 (nudix hydrolase 21): Cleavage and polyadenylation specificity factor subunit 5
- POLR2A (RNA polymerase II subunit A): DNA-directed RNA polymerase II subunit RPB1

Complex: CPSF6-ITCH-NUDT21-POLR2A complex
Functions: regulation of cytokine production; DNA-templated transcription; RNA processing
